EC 3.4.23.46: memapsin 2 (BRENDA) (part 1 of 10)
Reaction: broad endopeptidase specificity. Cleaves Glu-Val-Asn-Leu-/-Asp-Ala-Glu-Phe in the Swedish variant of Alzheimer's amyloid precursor protein
Class: Hydrolases > Acting on peptide bonds (peptidases) > Aspartic endopeptidases
Synonyms: alpha-secretase, amyloid precursor protein secretase, APP secretase, Asec-1A, aspartic protease BACE, aspartic protease BACE1, Aspartic proteinase, aspartic proteinase BACE1, BACE, BACE 1, BACE I, BACE-1, BACE-2, BACE1, BACE1/beta-secretase, BACE2, beta protein amyloidogenase, beta-amyloid cleaving enzyme, beta-amyloid cleaving enzyme 1, beta-amyloid precursor protein cleaving enzyme, beta-amyloid protein precursor secretase, beta-amyloid-cleaving enzyme, beta-amyloid-converting enzyme-1, beta-APP cleaving enzyme 1, beta-secretase, beta-secretase enzyme 1, beta-secretase-1, beta-site Alzheimer's amyloid precursor protein cleaving enzyme 1 (BACE1), beta-site amyloid cleaving enzyme, beta-site amyloid precursor protein cleaving enzyme, beta-site amyloid precursor protein cleaving enzyme 1, beta-site amyloid precursor protein cleaving enzyme-1, beta-site amyloid precursor protein-cleaving enzyme, beta-site amyloid precursor protein-cleaving enzyme 1, beta-site APP (amyloid precursor protein) cleaving enzyme, beta-site APP cleaving enzyme, beta-site APP cleaving enzyme 1, beta-site APP-cleaving enzyme 1, D-aspartyl-beta-amyloid secretase, gamma-secretase, memapsin 1, memapsin 2, memapsin2, membrane-bound aspartic protease, NACE1, presenilin 1, presenilin-1, presenilin-2, protease Asp2, proteinase BACE1

Ghosh, A.K.; Bilcer, G.; Harwood, C.; Kawahama, R.; Shin, D.; Hussain, K.A.; Hong, L.; Loy, J.A.; Nguyen, C.; Koelsch, G.; Ermolieff, J.; Tang, J. Structure-based design: potent inhibitors of human brain memapsin 2 (beta-secretase) (2001), J. Med. Chem., 44, 2865-2868.
Organisms: Homo sapiens
Inhibitors (-): strategies for inhibitor design; OM99-2
Ki: 0.000001 mM for OM99-2 (memapsin 2)
Source tissue: brain

Turner, R.T.3rd.; Loy, J.A.; Nguyen, C.; Devasamudram, T.; Ghosh, A.K.; Koelsch, G.; Tang, J. Specificity of memapsin 1 and its implications on the design of memapsin 2 (beta-secretase) inhibitor selectivity (2002), Biochemistry, 41, 8742-8746.
Organisms: Homo sapiens
Substrates and products: amyloid precursor protein + H2O -> ?; Swedish variant of amyloid precursor protein + H2O -> ?
Inhibitors (-): strategies for inhibitor design
Application: medicine (strategies for inhibitor design)

Turner, R.T.; Koelsch, G.; Hong, L.; Castenheira, P.; Ghosh, A.; Tang, J. Subsite specificity of memapsin 2 (b-secretase): implications for inhibitor design (2001), Biochemistry, 40, 10001-10006.
Organisms: Homo sapiens
Natural substrates and products: broad endopeptidase specificity, cleaves Glu-Val-Asn-Leu-/-Asp-Ala-Glu-Phe in the Swedish variant of Alzheimer's amyloid precursor protein
Substrates and products: amyloid precursor protein + H2O -> ?; requirements for substrate subsites; Swedish variant of amyloid precursor protein + H2O -> ?

Hong, L.; Turner, R.T.; Koelsch, G.; Shin, D.; Ghosh, A.K.; Tang, J. Crystal structure of memapsin 2 (b-secretase) in complex with an inhibitor OM00-3 (2002), Biochemistry, 41, 10963-10967.
Organisms: Homo sapiens
Substrates and products: amyloid precursor protein + H2O -> ?; requirements for substrate subsites; Swedish variant of amyloid precursor protein + H2O -> ?
Inhibitors (-): OM00-3 (Glu-Leu-Asp-Leu*Ala-Val-Glu-Phe, the asterisk denotes a hydxoxyethelene transition state isostere); OM99-2 (Glu-Val-Asn-Leu*Ala-Ala-Glu-Phe, the asterisk denotes a hydxoxyethelene transition state isostere)
Ki: 0.0000003 mM for OM00-3; 0.000001 mM for OM99-2 (memapsin 2)
Crystal structure: in complex with inhibitor OM00-3

Kennedy, M.E.; Wang, W.; Song, L.; Lee, J.; Zhang, L.; Wong, G.; Wang, L.; Parker, E. Measuring human beta-secretase (BACE1) activity using homogeneous time-resolved fluorescence (2003), Anal. Biochem., 319, 49-55.
Organisms: Homo sapiens
Substrates and products: amyloid precursor protein + H2O -> ?; Swedish variant of amyloid precursor protein + H2O -> ?
Specific activity: homogenous time-resolved fluorescence assay method

Hong, L.; Koelsch, G.; Lin, X.; Wu, S.; Terzyan, S.; Ghosh, A.K.; Zhang, X.C.; Tang, J. Structure of the protease domain of memapsin 2 (beta-secretase) complexed with inhibitor (2000), Science, 290, 150-153.
Organisms: Homo sapiens
Substrates and products: amyloid precursor protein + H2O -> ?; requirements for substrate subsites; Swedish variant of amyloid precursor protein + H2O -> ?
Crystal structure: in complex with inhibitor OM99-2

Roggo, S. Inhibition of BACE, a promising approach to Alzheimer's disease therapy (2002), Curr. Top. Med. Chem., 2, 359-370.
Organisms: Homo sapiens
Reaction and mechanism: broad endopeptidase specificity. Cleaves Glu-Val-Asn-Leu-/-Asp-Ala-Glu-Phe in the Swedish variant of Alzheimer's amyloid precursor protein (enzyme is an aspartic protease but is atypical in containing a C-terminal membrane-spanning domain)
Substrates and products: amyloid precursor protein + H2O -> ?; Swedish variant of amyloid precursor protein + H2O -> ?
Localisation: membrane

Ghosh, A.K.; Hong, L.; Tang, J. beta-Secretase as a therapeutic target for inhibitor drugs (2002), Curr. Med. Chem., 9, 1135-1144.
Organisms: Homo sapiens
Reaction and mechanism: broad endopeptidase specificity. Cleaves Glu-Val-Asn-Leu-/-Asp-Ala-Glu-Phe in the Swedish variant of Alzheimer's amyloid precursor protein (suggested to be the major "beta-secretase" responsible for the cleavage of the beta-amyloid precursor protein to form the amyloidogenic beta-peptide that is implicated in the pathology of Alzheimer's disease); broad endopeptidase specificity. Cleaves Glu-Val-Asn-Leu-/-Asp-Ala-Glu-Phe in the Swedish variant of Alzheimer's amyloid precursor protein (memapsin 1 and 2 have overlapping yet distinct sequence preference)
Natural substrates and products: cleaves at the beta-secretase site of Alzheimer's amyloid precursor protein
Substrates and products: amyloid precursor protein + H2O -> ?; Swedish variant of amyloid precursor protein + H2O -> ?
Inhibitors (-): overview on first generation inhibitors, inhibitor design
Localisation: cell surface; endosome; Golgi apparatus
Source tissue: brain
pH range: 3.5-4.5
Cloning: overview

Ermolieff, J.; Loy, J.A.; Koelsch, G.; Tang, J. Proteolytic activation of recombinant pro-memapsin 2 (pro-beta-secretase) studied with new fluorogenic substrates (2000), Biochemistry, 39, 12450-12456.
Organisms: Homo sapiens
Substrates and products: ((7-methoxycoumarin-4-yl)acetyl)-Ser-Glu-Val-Asn-Leu-Asp-Ala-Glu-Phe-Lys(2,4-dinitrophenyl) + H2O -> ((7-methoxycoumarin-4-yl)acetyl)-Ser-Glu-Val-Asn-Leu + Asp-Ala-Glu-Phe-Lys(2,4-dinitrophenyl) (i.e. FS-2, cleavage occurs at Leu-Asp bond); amyloid precursor protein + H2O -> ?; Arg-Glu(5-[(2-aminoethyl)amino]-naphthalene-1-sulfonic acid)-Glu-Val-Asn-Leu-Asp-Ala-Glu-Phe-Lys(4-(4-dimethylaminophenylazo)benzoic acid)-Arg -> Arg-Glu(5-[(2-aminoethyl)amino]-naphthalene-1-sulfonic acid)-Glu-Val-Asn-Leu + Asp-Ala-Glu-Phe-Lys(4-(4-dimethylaminophenylazo)benzoic acid)-Arg (i.e. FS-1, cleavage occurs at Leu-Asp bond); Swedish variant of amyloid precursor protein + H2O -> ?
Inhibitors (-): OM99-2
Ki: 0.0000098 mM for OM99-2 (pro-memapsin 2)
KM: 0.0045 mM for ((7-methoxycoumarin-4-yl)acetyl)-Ser-Glu-Val-Asn-Leu-Asp-Ala-Glu-Phe-Lys(2,4-dinitrophenyl) (pro-memapsin 2); 0.0054 mM for Arg-Glu(5-[(2-aminoethyl)amino]-naphthalene-1-sulfonic acid)-Glu-Val-Asn-Leu-Asp-Ala-Glu-Phe-Lys(4-(4-dimethylaminophenylazo)benzoic acid)-Arg (pro-memapsin 2)
Subunits: x * 50300, SDS-PAGE, pro-memapsin2; stable in vitro activated forms have 44100 and 46100 kDa, depending on activating protease
Molecular weight: 50300 Da (x * 50300, SDS-PAGE, pro-memapsin2)

Ehehalt, R.; Michel, B.; De Pietri Tonelli, D.; Zacchetti, D.; Simons, K.; Keller, P. Splice variants of the beta-site APP-cleaving enzyme BACE1 in human brain and pancreas (2002), Biochem. Biophys. Res. Commun., 293, 30-37.
Organisms: Homo sapiens
Substrates and products: amyloid precursor protein + H2O -> ?; residue specificity of memapsin 1 subsites; Swedish variant of amyloid precursor protein + H2O -> ?
Localisation: endoplasmic reticulum (isoforms BACE1B, BACE1C, both without beta-secretase activity); Golgi apparatus (post-Golgi membranes, isoforms BACE1A, BACE2)
Source tissue: brain (isoform BACE1B); pancreas (isoforms BACE1B and BACE1C)

Luo, Y.; Bolon, B.; Damore, M.A.; Fitzpatrick, D.; Liu, H.; Zhang, J.; Yan, Q.; Vassar, R.; Citron, M. BACE1 (beta-secretase) knockout mice do not acquire compensatory gene expression changes or develop neural lesions over time (2003), Neurobiol. Dis., 14, 81-88.
Organisms: Mus musculus
Variants: BACE1 knockout mice, evidence that neither beta-secretase nor Abeta plays a vital role in mouse physiology

Yan, R.; Han, P.; Miao, H.; Greengard, P.; Xu, H. The transmembrane domain of the Alzheimer's b-secretase (BACE1) determines its late Golgi localization and access to beta-amyloid precursor protein (APP) substrate (2001), J. Biol. Chem., 276, 36788-36796.
Organisms: Homo sapiens, Mus musculus
Reaction and mechanism: broad endopeptidase specificity. Cleaves Glu-Val-Asn-Leu-/-Asp-Ala-Glu-Phe in the Swedish variant of Alzheimer's amyloid precursor protein (mechanism for enzyme regulation) [Mus musculus, Homo sapiens]
Substrates and products: amyloid precursor protein + H2O -> ? [Homo sapiens]; Swedish variant of amyloid precursor protein + H2O -> ? [Homo sapiens]
Localisation: endoplasmic reticulum (BACE1, minor presence) [Mus musculus, Homo sapiens]; endosome (BACE1, minor presence) [Mus musculus, Homo sapiens]; Golgi apparatus (largely late Golgi, BACE1) [Mus musculus, Homo sapiens]
Variants: various fragments fused to green flourescence protein [Mus musculus, Homo sapiens]

Puglielli, L.; Ellis, B.C.; Saunders, A.J.; Kovacs, D.M. Ceramide stabilizes beta-site amyloid precursor protein-cleaving enzyme 1 and promotes amyloid beta-peptide biogenesis (2003), J. Biol. Chem., 278, 19777-19783.
Organisms: Homo sapiens
Substrates and products: amyloid precursor protein + H2O -> ?; Swedish variant of amyloid precursor protein + H2O -> ?
Subunits: ceramide post-translationally stabilizes BACE1

Kitazume, S.; Tachida, Y.; Oka, R.; Kotani, N.; Ogawa, K.; Suzuki, M.; Dohmae, N.; Takio, K.; Saido, T.C.; Hashimoto, Y. Characterization of alpha 2,6-sialyltransferase cleavage by Alzheimer's beta -secretase (BACE1) (2003), J. Biol. Chem., 278, 14865-14871.
Organisms: Homo sapiens
Substrates and products: amyloid precursor protein + H2O -> ?; ST6Gal I + H2O -> ? (i.e. membrane-bound alpha2,6-sialyltransferase, cleavage occurs between Leu37 and Gln38); Swedish variant of amyloid precursor protein + H2O -> ?

Tomasselli, A.G.; Qahwash, I.; Emmons, T.L.; Lu, Y.; Leone, J.W.; Lull, J.M.; Fok, K.F.; Bannow, C.A.; Smith, C.W.; Bienkowski, M.J.; Heinrikson, R.L.; Yan, R. Employing a superior BACE1 cleavage sequence to probe cellular APP processing (2003), J. Neurochem., 84, 1006-1017.
Organisms: Homo sapiens
Substrates and products: amyloid precursor protein + H2O -> ? (i.e. APP, cleavage occurs between VKM-DA); APP mutants with superior cleavage sites; oxidized insulin B chain + H2O -> ?; Swedish variant of amyloid precursor protein + H2O -> ? (i.e. APPSw); ubiquitin + H2O -> ?

Bruinzeel, W.; Yon, J.; Giovannelli, S.; Masure, S. Recombinant insect cell expression and purification of human beta-secretase (BACE-1) for X-ray crystallography (2002), Protein Expr. Purif., 26, 139-148.
Organisms: Homo sapiens
Protein: BACE1 (P56817)
Variants: 6 x His-tagged proBACE1 for cristallization
Crystal structure: 6 x His-tagged proBACE1

Beckman, M.; Holsinger, R.M.; Small, D.H. Heparin activates beta-secretase (BACE1) of Alzheimers disease and increases autocatalysis of the enzyme (2006), Biochemistry, 45, 6703-6714.
Organisms: Homo sapiens
Substrates and products: identification of autocatalytic cleavage products
Activators (+): heparin (stimulates the partially active BACE1 zymogen. The activation is mediated by high-affinity binding of heparin to the pro-domain)
Inhibitors (-): heparin (leads to increased autocatalytic cleavage of beta-secretase and a subsequent loss of enzyme activity in vitro)
Names used: BACE1

Kimura, T.; Hamada, Y.; Stochaj, M.; Ikari, H.; Nagamine, A.; Abdel-Rahman, H.; Igawa, N.; Hidaka, K.; Nguyen, J.T.; Saito, K.; Hayashi, Y.; Kiso, Y. Design and synthesis of potent beta-secretase (BACE1) inhibitors with P1 carboxylic acid bioisosteres (2006), Bioorg. Med. Chem. Lett., 16, 2380-2386.
Organisms: Homo sapiens
Inhibitors (-): 3-[(2H-tetrazol-5-ylcarbonyl)amino]-L-alanyl-L-valyl-N-((1S,2R)-1-benzyl-3-[(3,5-di-2H-tetrazol-5-ylphenyl)amino]-2-hydroxy-3-oxopropyl)-L-leucinamide (0.0002 mM, complete inhibition, IC50: 1.2 nM); 3-[(2H-tetrazol-5-ylcarbonyl)amino]-L-alanyl-L-valyl-N-((1S,2R)-1-benzyl-3-[(3,5-dicarboxyphenyl)amino]-2-hydroxy-3-oxopropyl)-L-leucinamide (0.0002 mM, 98.1% inhibition, IC50: 3.9 nM); 3-[(2H-tetrazol-5-ylcarbonyl)amino]-L-alanyl-L-valyl-N-((1S,2R)-1-benzyl-3-[(3-carbamoylphenyl)amino]-2-hydroxy-3-oxopropyl)-L-leucinamide (0.0002 mM, 78.1% inhibition); 3-[(2H-tetrazol-5-ylcarbonyl)amino]-L-alanyl-L-valyl-N-((1S,2R)-1-benzyl-3-[(3-carboxyphenyl)amino]-2-hydroxy-3-oxopropyl)-L-leucinamide (0.002 mM, 87.1% inhibition, IC50: 8.2 nM); 3-[(2H-tetrazol-5-ylcarbonyl)amino]-L-alanyl-L-valyl-N-[(1S,2R)-1-benzyl-2-hydroxy-3-oxo-3-([3-(2H-tetrazol-5-yl)phenyl]amino)propyl]-L-leucinamide (0.0002 mM, 98.1% inhibition, IC50: 4.8 nM); 3-[(2H-tetrazol-5-ylcarbonyl)amino]-L-alanyl-L-valyl-N-[(1S,2R)-1-benzyl-2-hydroxy-3-oxo-3-([3-(5-oxo-4,5-dihydro-1,2,4-oxadiazol-3-yl)phenyl]amino)propyl]-L-leucinamide (0.0002 mM, 94.2% inhibition, IC50: 6.6 nM); 3-[(2H-tetrazol-5-ylcarbonyl)amino]-L-alanyl-L-valyl-N-[(1S,2R)-1-benzyl-2-hydroxy-3-oxo-3-([3-(5-thioxo-4,5-dihydro-1,2,4-oxadiazol-3-yl)phenyl]amino)propyl]-L-leucinamide (0.0002 mM, 97.2% inhibition, IC50: 6.4 nM); L-alpha-glutamyl-L-valyl-N-((1S,2R)-1-benzyl-3-[(3,5-di-2H-tetrazol-5-ylphenyl)amino]-2-hydroxy-3-oxopropyl)-L-leucinamide (0.002 mM, 99.7% inhibition); L-alpha-glutamyl-L-valyl-N-((1S,2R)-1-benzyl-3-[(3,5-dicarboxyphenyl)amino]-2-hydroxy-3-oxopropyl)-L-leucinamide (0.002 mM, 98.3% inhibition); L-alpha-glutamyl-L-valyl-N-((1S,2R)-1-benzyl-3-[(3-carbamoylphenyl)amino]-2-hydroxy-3-oxopropyl)-L-leucinamide (0.002 mM, 29.2% inhibition; 0.002 mM, 62.1% inhibition); L-alpha-glutamyl-L-valyl-N-((1S,2R)-1-benzyl-3-[(3-carboxyphenyl)amino]-2-hydroxy-3-oxopropyl)-L-leucinamide (0.002 mM, 83.7% inhibition); L-alpha-glutamyl-L-valyl-N-[(1S,2R)-1-benzyl-2-hydroxy-3-([3-(4-methyl-5-thioxo-4,5-dihydro-1H-1,2,4-triazol-3-yl)phenyl]amino)-3-oxopropyl]-L-leucinamide (0.002 mM, 74.2% inhibition); L-alpha-glutamyl-L-valyl-N-[(1S,2R)-1-benzyl-2-hydroxy-3-oxo-3-([3-(2H-tetrazol-5-yl)phenyl]amino)propyl]-L-leucinamide (0.002 mM, 92.2% inhibition); L-alpha-glutamyl-L-valyl-N-[(1S,2R)-1-benzyl-2-hydroxy-3-oxo-3-([3-(5-oxo-4,5-dihydro-1,2,4-oxadiazol-3-yl)phenyl]amino)propyl]-L-leucinamide (0.002 mM, 94.4% inhibition); L-alpha-glutamyl-L-valyl-N-[(1S,2R)-1-benzyl-2-hydroxy-3-oxo-3-([3-(5-oxo-4,5-dihydro-1,2,4-thiadiazol-3-yl)phenyl]amino)propyl]-L-leucinamide (0.002 mM, 91.9% inhibition); L-alpha-glutamyl-L-valyl-N-[(1S,2R)-1-benzyl-2-hydroxy-3-oxo-3-([3-(5-thioxo-4,5-dihydro-1,2,4-oxadiazol-3-yl)phenyl]amino)propyl]-L-leucinamide
IC50: 0.0000012 mM for 3-[(2H-tetrazol-5-ylcarbonyl)amino]-L-alanyl-L-valyl-N-((1S,2R)-1-benzyl-3-[(3,5-di-2H-tetrazol-5-ylphenyl)amino]-2-hydroxy-3-oxopropyl)-L-leucinamide (0.0002 mM, complete inhibition, IC50: 1.2 nM); 0.0000039 mM for 3-[(2H-tetrazol-5-ylcarbonyl)amino]-L-alanyl-L-valyl-N-((1S,2R)-1-benzyl-3-[(3,5-dicarboxyphenyl)amino]-2-hydroxy-3-oxopropyl)-L-leucinamide (0.0002 mM, 98.1% inhibition, IC50: 3.9 nM); 0.0000048 mM for 3-[(2H-tetrazol-5-ylcarbonyl)amino]-L-alanyl-L-valyl-N-[(1S,2R)-1-benzyl-2-hydroxy-3-oxo-3-([3-(2H-tetrazol-5-yl)phenyl]amino)propyl]-L-leucinamide (0.0002 mM, 98.1% inhibition, IC50: 4.8 nM); 0.0000064 mM for 3-[(2H-tetrazol-5-ylcarbonyl)amino]-L-alanyl-L-valyl-N-[(1S,2R)-1-benzyl-2-hydroxy-3-oxo-3-([3-(5-thioxo-4,5-dihydro-1,2,4-oxadiazol-3-yl)phenyl]amino)propyl]-L-leucinamide (0.0002 mM, 97.2% inhibition, IC50: 6.4 nM); 0.0000066 mM for 3-[(2H-tetrazol-5-ylcarbonyl)amino]-L-alanyl-L-valyl-N-[(1S,2R)-1-benzyl-2-hydroxy-3-oxo-3-([3-(5-oxo-4,5-dihydro-1,2,4-oxadiazol-3-yl)phenyl]amino)propyl]-L-leucinamide (0.0002 mM, 94.2% inhibition, IC50: 6.6 nM); 0.0000082 mM for 3-[(2H-tetrazol-5-ylcarbonyl)amino]-L-alanyl-L-valyl-N-((1S,2R)-1-benzyl-3-[(3-carboxyphenyl)amino]-2-hydroxy-3-oxopropyl)-L-leucinamide (0.002 mM, 87.1% inhibition, IC50: 8.2 nM)
Application: medicine (development of beta-secretase inhibitors as anti-Alzheimer's disease drugs)
Names used: BACE1; beta-secretase

von Arnim, C.A.; Kinoshita, A.; Peltan, I.D.; Tangredi, M.M.; Herl, L.; Lee, B.M.; Spoelgen, R.; Hshieh, T.T.; Ranganathan, S.; Battey, F.D.; Liu, C.X.; Bacskai, B.J.; Sever, S.; Irizarry, M.C.; Strickland, D.K.; Hyman, B.T. The low density lipoprotein receptor-related protein (LRP) is a novel beta-secretase (BACE1) substrate (2005), J. Biol. Chem., 280, 17777-17785.
Organisms: Homo sapiens
Substrates and products: amyloid precursor protein + H2O -> ?; low density lipoprotein receptor-related protein + H2O -> ?
Localisation: cell surface (close interaction between BACE and low density lipoprotein receptor-related protein on the cell surface)
Source tissue: brain
Names used: BACE

Angeletti, B.; Waldron, K.J.; Freeman, K.B.; Bawagan, H.; Hussain, I.; Miller, C.C.; Lau, K.F.; Tennant, M.E.; Dennison, C.; Robinson, N.J.; Dingwall, C. BACE1 cytoplasmic domain interacts with the copper chaperone for superoxide dismutase-1 and binds copper (2005), J. Biol. Chem., 280, 17930-17937.
Organisms: Rattus norvegicus
Natural substrates and products: amyloid precursor protein + H2O -> ? (first step in generation of the Abeta peptide is the cleavage of amyloid precursor protein by BACE1. BACE1 cytoplasmic domain interacts with the copper chaperone for superoxide dismutase-1 and binds copper. BACE1 provides a link between metal homoeostasis and oxidative stress in Alzheimer disease)
Metals and ions: Cu (BACE1 cytoplasmic domain interacts with the copper chaperone for superoxide dismutase-1 and binds copper)
Source tissue: brain
Names used: BACE1

Wong, H.K.; Sakurai, T.; Oyama, F.; Kaneko, K.; Wada, K.; Miyazaki, H.; Kurosawa, M.; De Strooper, B.; Saftig, P.; Nukina, N. beta Subunits of voltage-gated sodium channels are novel substrates of beta-site amyloid precursor protein-cleaving enzyme (BACE1) and gamma-secretase (2005), J. Biol. Chem., 280, 23009-23017.
Organisms: Mus musculus
Natural substrates and products: beta subunit of voltage-gated sodium channel + H2O -> ?
Source tissue: brain; fibroblast
Names used: BACE1

Yang, H.C.; Chai, X.; Mosior, M.; Kohn, W.; Boggs, L.N.; Erickson, J.A.; McClure, D.B.; Yeh, W.K.; Zhang, L.; Gonzalez-DeWhitt, P.; Mayer, J.P.; Martin, J.A.; Hu, J.; Chen, S.H.; Bueno, A.B.; Little, S.P.; McCarthy, J.R.; May, P.C. Biochemical and kinetic characterization of BACE1: investigation into the putative species-specificity for beta- and beta-cleavage sites by human and murine BACE1 (2004), J. Neurochem., 91, 1249-1259.
Organisms: Homo sapiens, Mus musculus
Substrates and products: amyloid precursor protein + H2O -> ? [Mus musculus, Homo sapiens]
Inhibitors (-): EVD(statine)VAEF (IC50: 0.000651 mM) [Homo sapiens]; EVD(statine)VAEF (IC50: 0.000603 mM) [Mus musculus]; EVE(statine)VAEF (IC50: 0.00045 mM) [Homo sapiens]; EVE(statine)VAEF (IC50: 0.000452 mM) [Mus musculus]; EVG(statine)VAEF (IC50: 0.005319 mM) [Homo sapiens]; EVG(statine)VAEF (IC50: 0.004673 mM) [Mus musculus]; EVL(statine)VAEF (IC50: 0.000265 mM) [Homo sapiens]; EVL(statine)VAEF (IC50: 0.000251 mM) [Mus musculus]; EVNLAAEF (Leu in the transition state isostere, i.e. OM99-2, IC50: 0.0000016 mM) [Homo sapiens]; EVNLAAEF (Leu in the transition state isostere, i.e. OM99-2, IC50: 0.0000014 mM) [Mus musculus]; EVW(statine)VAEF (IC50: 0.00754 mM) [Homo sapiens]; EVW(statine)VAEF (IC50: 0.0066 mM) [Mus musculus]; EVY(statine)VAEF (IC50: 0.000118 mM) [Homo sapiens]; EVY(statine)VAEF (IC50: 0.000126 mM) [Mus musculus]; KTEEISEVN(statine)VAEF (0.000055 mM) [Homo sapiens]; KTEEISEVN(statine)VAEF (0.000049 mM) [Mus musculus]; LY2039911 [Homo sapiens, Mus musculus]; murine BACE1 in amyloid precursor protein transgenic mouse models should exhibit similar pharmacological and enzymatic profiles to those of human BACE1 and should thus be useful in the development of BACE inhibitors for the treatment of Alzheimer's disease [Homo sapiens, Mus musculus]
IC50: 0.0000014 mM for EVNLAAEF (Leu in the transition state isostere, i.e. OM99-2, IC50: 0.0000014 mM) [Mus musculus]; 0.0000016 mM for EVNLAAEF (Leu in the transition state isostere, i.e. OM99-2, IC50: 0.0000016 mM) [Homo sapiens]; 0.000118 mM for EVY(statine)VAEF (IC50: 0.000118 mM) [Homo sapiens]; 0.000126 mM for EVY(statine)VAEF (IC50: 0.000126 mM) [Mus musculus]; 0.000251 mM for EVL(statine)VAEF (IC50: 0.000251 mM) [Mus musculus]; 0.000265 mM for EVL(statine)VAEF (IC50: 0.000265 mM) [Homo sapiens]; 0.00045 mM for EVE(statine)VAEF (IC50: 0.00045 mM) [Homo sapiens]; 0.000452 mM for EVE(statine)VAEF (IC50: 0.000452 mM) [Mus musculus]; 0.000603 mM for EVD(statine)VAEF (IC50: 0.000603 mM) [Mus musculus]; 0.000651 mM for EVD(statine)VAEF (IC50: 0.000651 mM) [Homo sapiens]; 0.004673 mM for EVG(statine)VAEF (IC50: 0.004673 mM) [Mus musculus]; 0.005319 mM for EVG(statine)VAEF (IC50: 0.005319 mM) [Homo sapiens]; 0.0066 mM for EVW(statine)VAEF (IC50: 0.0066 mM) [Mus musculus]; 0.00754 mM for EVW(statine)VAEF (IC50: 0.00754 mM) [Homo sapiens]
Source tissue: brain [Mus musculus, Homo sapiens]

Rossner, S.; Lange-Dohna, C.; Zeitschel, U.; Perez-Polo, J.R. Alzheimers disease beta-secretase BACE1 is not a neuron-specific enzyme (2005), J. Neurochem., 92, 226-234.
Organisms: Homo sapiens
Source tissue: astrocyte (astrocytic BACE1 expression may be important to the development of pathology in Alzheimer's disease); brain
Names used: BACE1

Laird, F.M.; Cai, H.; Savonenko, A.V.; Farah, M.H.; He, K.; Melnikova, T.; Wen, H.; Chiang, H.C.; Xu, G.; Koliatsos, V.E.; Borchelt, D.R.; Price, D.L.; Lee, H.K.; Wong, P.C. BACE1, a major determinant of selective vulnerability of the brain to amyloid-beta amyloidogenesis, is essential for cognitive, emotional, and synaptic functions (2005), J. Neurosci., 25, 11693-11709.
Organisms: Mus musculus
Natural substrates and products: amyloid beta-precursor protein + H2O -> ? (BACE1 and the amyloid beta-precursor protein processing pathway are critical for cognitive, emotional and synaptic functions)
Names used: BACE1

Zuechner, T.; Perez-Polo, J.R.; Schliebs, R. beta-Secretase BACE1 is differentially controlled through muscarinic acetylcholine receptor signaling (2004), J. Neurosci. Res., 77, 250-257.
Organisms: Homo sapiens
Natural substrates and products: beta-secretase BACE1 is differentially controlled through muscarinic acetylcholine receptor signaling
Source tissue: SK-SH-SY5Y cell
Names used: BACE1

Hattori, C.; Asai, M.; Onishi, H.; Sasagawa, N.; Hashimoto, Y.; Saido, T.C.; Maruyama, K.; Mizutani, S.; Ishiura, S. BACE1 interacts with lipid raft proteins (2006), J. Neurosci. Res., 84, 912-917.
Organisms: Homo sapiens
Natural substrates and products: caveolin 1 and flotillin 1 may modulate beta-secretase activity by interacting with BACE1

Harada, H.; Tamaoka, A.; Ishii, K.; Shoji, S.; Kametaka, S.; Kametani, F.; Saito, Y.; Murayama, S. Beta-site APP cleaving enzyme 1 (BACE1) is increased in remaining neurons in Alzheimers disease brains (2006), Neurosci. Res., 54, 24-29.
Organisms: Homo sapiens
Source tissue: brain (BACE1 is expressed exclusively in neurons but not in glial cells. BACE1 is increased in remaining neurons in Alzheimer's disease brains); neuron (BACE1 is expressed exclusively in neurons but not in glial cells. BACE1 is increased in remaining neurons in Alzheimer's disease brains)
Names used: BACE1

Sardana, V.; Xu, B.; Zugay-Murphy, J.; Chen, Z.; Sardana, M.; Darke, P.L.; Munshi, S.; Kuo, L.C. A general procedure for the purification of human beta-secretase expressed in Escherichia coli (2004), Protein Expr. Purif., 34, 190-196.
Organisms: Homo sapiens
Protein: BACE1 (P56817)
Substrates and products: 7-methoxycoumarin-4-yl-SEVNLDAEFK-2,4-dinitrophenyl-RR + H2O -> ?
KM: 0.055 mM for 7-methoxycoumarin-4-yl-SEVNLDAEFK-2,4-dinitrophenyl-RR
kcat: 0.155 s-1 for 7-methoxycoumarin-4-yl-SEVNLDAEFK-2,4-dinitrophenyl-RR
Crystal structure: vapor diffusion method
Cloning: expression in Escherichia coli with different N-terminal extensions and without the C-terminus transmembrane domain. Each of the proteins is expressed in inclusion bodies
Purification: recombinant
Names used: BACE1

Willem, M.; Garratt, A.N.; Novak, B.; Citron, M.; Kaufmann, S.; Rittger, A.; Destrooper, B.; Saftig, P.; Birchmeier, C.; Haass, C. Control of peripheral nerve myelination by the {beta}-secretase BACE1 (2006), Science, 314, 664-666.
Organisms: Mus musculus
Natural substrates and products: BACE1 is required for myelination and correct bundling of axons by Schwann cell most likely via processing of type III neuregulin 1
Names used: NACE1

Schechter, I.; Ziv, E. Kinetic properties of cathepsin D and BACE 1 indicate the need to search for additional beta-secretase candidate(s) (2008), Biol. Chem., 389, 313-320.
Organisms: Homo sapiens
Substrates and products: beta-amyloid precursor protein APP + H2O -> beta-amyloid protein + beta-amyloid precursor protein pre-peptide; EEISEVKMDAEFRG + H2O -> EEISEVKM + DAEFRG; EEISEVNLDAEFRG + H2O -> EEISEVNL + DAEFRG; SEVKMDAEFR + H2O -> SEVKM + DAEFR; SEVNLDAEFR + H2O -> SEVNL + DAEFR
KM: ratio kcat/Km for substrates SEVKMDAEFR and EEISEVKMDAEFRG is 53.3 per M and s and 95 per M and s, respectively; 1.71 mM for EEISEVNLDAEFRG (in 44 mM acetic acid/6 mM Na-acetate pH 3.8, 10 mM beta-mercaptoethanol, at 37°C); 1.71 mM for EEISEVNLDAEFRG (pH 3.8, 37°C); 4.07 mM for SEVNLDAEFR (in 44 mM acetic acid/6 mM Na-acetate pH 3.8, 10 mM beta-mercaptoethanol, at 37°C); 4.07 mM for SEVNLDAEFR (pH 3.8, 37°C)
kcat: 10.7 s-1 for SEVNLDAEFR (in 44 mM acetic acid/6 mM Na-acetate pH 3.8, 10 mM beta-mercaptoethanol, at 37°C); 10.7 s-1 for SEVNLDAEFR (pH 3.8, 37°C); 17.6 s-1 for EEISEVNLDAEFRG (in 44 mM acetic acid/6 mM Na-acetate pH 3.8, 10 mM beta-mercaptoethanol, at 37°C); 17.6 s-1 for EEISEVNLDAEFRG (pH 3.8, 37°C)
Source tissue: brain; brain (both BACE1 and human cathepsin D show poor activity towards the wild-type amyloid beta-site sequence); cerebral cortex; hippocampus
Molecular weight: 70000 Da (SDS-PAGE)
Names used: BACE1; beta-secretase

Choi, S.H.; Hur, J.M.; Yang, E.J.; Jun, M.; Park, H.J.; Lee, K.B.; Moon, E.; Song, K.S. Beta-secretase (BACE1) inhibitors from Perilla frutescens var. acuta (2008), Arch. Pharm. Res., 31, 183-187.
Organisms: Perilla frutescens
Protein: var. acuta
Substrates and products: inhibitors of beta-secretase BACE1 identified and tested
Inhibitors (-): luteolin (isolated from methanolic extracts of Perilla frutescens); rosmarinic acid (isolated from methanolic extracts of Perilla frutescens)
Ki: 0.039 mM for rosmarinic acid; 0.062 mM for luteolin
IC50: 0.0005 mM for luteolin (non-competitive inhibition); 0.0021 mM for rosmarinic acid (non-competitive inhibition)
Specific activity: beta-secretase (BACE1) inhibitors isolated from the methanolic extract of Perilla frutescens characterized, specificity against beta-secretase BACE1 higher than for other enzymes such as alpha-secretase (TACE), acetylcholine esterase (AchE), chymotrypsin, and elastase
Source tissue: methanolic extracts of Perilla frutescens
Application: medicine (screening of natural products for anti-dementia agents)
Names used: BACE1; beta-secretase

Costantini, C.; Ko, M.H.; Jonas, M.C.; Puglielli, L. A reversible form of lysine acetylation in the ER and Golgi lumen controls the molecular stabilization of BACE1 (2007), Biochem. J., 407, 383-395.
Organisms: Homo sapiens
Protein: BACE1 (P56817)
Substrates and products: report on process of reversible lysine acetylation of BACE1 in the endoplasmic reticulum and Golgi lumen, transient lysine acetylation shown to control both translocation along the secretory pathway and molecular stability of BACE1
Specific activity: acetylation of BACE1 on seven lysine residues of the N-terminus shown, substitution of lysine residues shown to block ability of BACE1 to be acetylated in vivo and in vitro, lysine acetylation of BACE1 shown to be required for stabilization and for leaving the endoplasmic reticulum to move ahead into secretory pathway, model of BACE1 transient lysine acetylation/deacetylation presented
Localisation: endoplasmic reticulum lumen (lysine acetylation of maturating BACE1 protein); endosome (cycling of BACE1 between cell surface and the endosomal system, activation during cellular trafficking); Golgi lumen (lysine deacetylation, mature BACE1 protein)
Source tissue: cell culture (transient acetylation and expression of BACE1 analyzed)
Names used: BACE1; beta-secretase

Dingwall, C. A copper-binding site in the cytoplasmic domain of BACE1 identifies a possible link to metal homoeostasis and oxidative stress in Alzheimers disease (2007), Biochem. Soc. Trans., 35, 571-573.
Organisms: Homo sapiens
Protein: BACE1 (P56817)
Substrates and products: associated role of aspartic proteinase BACE1 in copper homoeostasis shown, link between processing of amyloid precursor protein APP and copper homoeostasis in the brain analyzed
Metals and ions: Cu2+ (involvement of aspartic proteinase BACE1 in copper homoeostasis shown, key role of the central of three cysteines (amino acid 482 in 501-amino-acid isoform of BACE1) in metal binding indicated)
Specific activity: identification of a 24-residue peptide corresponding to the C-terminus of BACE1 that binds a single copper atom with high affinity, cytoplasmic domain of BACE1 shown to interact with dedicated copper chaperone for superoxide dismutase 1, reduced activity of superoxide dismutase 1 by overproduction of BACE1 demonstrated, activity of superoxide dismutase 1, cytosolic copper and ectodomain cleavage of amyloid precursor protein APP shown to be linked through BACE1, quaternary protein complex of BACE1 with associated factors proposed
Source tissue: Alzheimer specific cell type (metal homeostasis analyzed in)
Cloning: expression in CHO cells
Application: medicine (studies on early pathogenesis of Alzheimers disease, investigation of metal homoeostasis in relation to accumulation of amyloid beta-peptides)
Names used: Aspartic proteinase; BACE1; beta-secretase; beta-site APP-cleaving enzyme 1

Stockley, J.H.; O'Neill, C. The proteins BACE1 and BACE2 and beta-secretase activity in normal and Alzheimers disease brain (2007), Biochem. Soc. Trans., 35, 574-576.
Organisms: Homo sapiens
Protein: BACE1 (P56817)
Substrates and products: overview about investigations of BACE1 protein levels and beta-secretase activity in control and Alzheimer disease brain under consideration of expression of BACE2 in the human brain
Specific activity: overview about dysregulation of BACE1 expression and activity in normal and Alzheimer brains, comparative analyses performed on BACE1 activities and protein levels in control and Alzheimer disease brain summarized, substrate with Swedish mutation of amyloid precursor protein APP and with wild-type amyloid precursor protein APP regarded, different brain regions considered, differences between BACE1 and BACE2 summarized
Source tissue: brain
Names used: BACE1; beta-secretase